# PRKAR1A mutation
KEGG variant 5573v1, Homo sapiens
Type: Loss of function
Gene: PRKAR1A  protein kinase cAMP-dependent type I regulatory subunit alpha

Variations
  mutation R74C; ClinVar: 12674; dbSNP: rs137853303
  mutation G208Efs; ClinVar: 164995; dbSNP: rs727503379

Networks
  CRH-ACTH-cortisol signaling (nt06310)
  Cushing syndrome (nt06360)

Diseases
  Pigmented micronodular adrenocortical disease (H00260)
  Pituitary adenomas (H01102)
  Cushing syndrome (H01431)

References
  Stratakis CA et al. Carney Complex GeneReviews (1993)
  Bonnet-Serrano F and Bertherat J. Genetics of tumors of the adrenal cortex. Endocr Relat Cancer 25:R131-R152 (2018) doi:10.1530/ERC-17-0361
  Greene EL et al. In vitro functional studies of naturally occurring pathogenic PRKAR1A mutations that are not subject to nonsense mRNA decay. Hum Mutat 29:633-9 (2008) doi:10.1002/humu.20688
  Casey M et al. Mutations in the protein kinase A R1alpha regulatory subunit cause familial cardiac myxomas and Carney complex. J Clin Invest 106:R31-8 (2000) doi:10.1172/JCI10841
